Epigenetic regulation of miR-126 by metabolic changes in malignant mesothelioma
Epigenetic Regulation of miRNA Expression in Malignant Mesothelioma: miRNAs as Biomarkers of Early Diagnosis and Therapy. Marco Tomasetti, et al. Front Oncol. 2019;9:1293. PMC6897284, Figure 3

Epigenetic regulation of miR-126 by metabolic changes in malignant mesothelioma. MiR-126 suppresses IRS1 by binding to its 3′-UTR, with ensuing inhibition of the insulin/IGF-1/AKT pathway. This contributes to the change of glucose metabolism. The flux trough glycolysis determines the NAD+/NADH ratio, which is involved in the activation of sirtuin histone deacetylases (SIRTs). The NAD+-dependent PARP1 is involved in the maintenance of H3K4me3 in the trimethylation form, a marker of permissive chromatin. The ATP/AMP ratio can activate AMPK, a kinase that can phosphorylate histones. In addition, miR-126 inhibits ATP citrate lyase (ACLY), thus increasing the cytosolic citrate, which is converted to acetyl-CoA and used as a donor for histone acetyltransferases (HAT)-mediated histone acetylation.

Candidate Homo sapiens genes, from OCR of the figure and alias matching: IGF1, IRS1, SIRT1, ACLY, PARP1
